Possible Homo sapiens genes, matched automatically to the figure's text: FGFR1, EGFR, ALK, SRC, ITK, LCK, STAT3, BRAF, WEE1, CDC25C, CDK1, CDK4, CDK2

Caption: . Cell cycle related pathway extracted from literatures and pathway databases.
Paper: Systematically Studying Kinase Inhibitor Induced Signaling Network Signatures by Integrating Both Therapeutic and Side Effects. Hongwei Shao, et al. PLoS One. 2013;8(12):e80832. PMC3855094, F5
Pathway figure: Systematically Studying Kinase Inhibitor Induced Signaling Network Signatures by Integrating Both Therapeutic and Side Effects
